MCTS1: pathway-derived functional interactions
Reactome functional interaction network. Organism: Homo sapiens.

MCTS1 is acted on by [expression control] SP1.